CCBE1
Organism: Homo sapiens
Identifier: Q6UXH8
Protein name: Collagen and calcium-binding EGF domain-containing protein 1

Regulation collected from pathway and interaction resources:
1. ADAMTS3 (A disintegrin and metalloproteinase with thrombospondin motifs 3) acts on CCBE1 [CellTalkDB; PMID 27159393]
2. VEGFC (Vascular endothelial growth factor C) acts on CCBE1 [CellTalkDB; PMID 27159393]
3. AR (Androgen receptor) regulates transcription of CCBE1 [HTRIdb; PMID 20610535]
4. E2F7 (Transcription factor E2F7) induces transcription of CCBE1 [ExTRI, NTNU.Curated; PMID 24069224]
5. hsa-miR-330 targets the mRNA of CCBE1 [miRTarBase; PMID 28419078]

Intercellular roles and location: ecm, extracellular, intracellular, ligand, receptor, secreted